EC 2.3.1.45: N-acetylneuraminate 9-O-acetyltransferase

Other names: glycoprotein 7(9)-O-acetyltransferase; N-acetylneuraminate 7,8-O-acetyltransferase; N-acetylneuraminate 7-O(or 9-O)-acetyltransferase; sialate O-acetyltransferase
Class: Transferases (EC 2.-.-.-) > Acyltransferases (EC 2.3.-.-) > Transferring groups other than amino-acyl groups (EC 2.3.1.-)
Reaction catalysed:
- CMP-N-acetyl-beta-neuraminate + acetyl-CoA = CMP-N-acetyl-9-O-acetyl-beta-neuraminate + CoA
Rhea reactions: CMP-N-acetyl-beta-neuraminate + acetyl-CoA = CMP-N-acetyl-9-O-acetyl-beta-neuraminate + CoA (RHEA:81827)
Comments:
- The enzyme, found in animals, is essential for the formation of acetylated sialoglycans.
- The acetyl group has been shown to spontaneously move between the 9-O, 8-O, and 7-O positions of the neuraminate, with 9-O acetylation being most favoured.

Swiss-Prot proteins (3 in 3 organisms):
- Danio rerio (Zebrafish) (Brachydanio rerio): casd1 (Q1LW89)
- Homo sapiens (Human): CASD1 (Q96PB1)
- Mus musculus (Mouse): Casd1 (Q7TN73)
